iSbBS512_1146: Purine and Pyrimidine Biosynthesis
Organism: Shigella boydii CDC 3083-94
26 reactions and 22 genes.

1. Phosphoribosylaminoimidazole carboxylase (mutase rxn), EC 5.4.99.18
   5-amino-1-(5-phospho-D-ribosyl)imidazole-4-carboxylate ⇌ 5-phosphoribosyl-5-carboxyaminoimidazole  (cytosol)
   Genes: purE

2. Aspartate carbamoyltransferase, EC 2.1.3.2
   L-Aspartate + Carbamoyl phosphate → N-Carbamoyl-L-aspartate + H+ + Phosphate  (cytosol)
   Genes: (pyrI and pyrB) or pyrB

3. Dihydroorotase, EC 3.5.2.3
   (S)-Dihydroorotate + H2O ⇌ N-Carbamoyl-L-aspartate + H+  (cytosol)
   Genes: pyrC

4. CTP synthase (glutamine), EC 6.3.4.2
   ATP + L-Glutamine + H2O + UTP → ADP + CTP + L-Glutamate + 2 H+ + Phosphate  (cytosol)
   Genes: pyrG

5. Dihydoorotic acid dehydrogenase (quinone8)
   (S)-Dihydroorotate + Ubiquinone-8 → Orotate + Ubiquinol-8  (cytosol)
   Genes: pyrD

6. Orotate phosphoribosyltransferase, EC 2.4.2.10
   Orotidine 5'-phosphate + Diphosphate ⇌ Orotate + 5-Phospho-alpha-D-ribose 1-diphosphate  (cytosol)
   Genes: pyrE

7. Glutamine phosphoribosyldiphosphate amidotransferase, EC 2.4.2.14
   L-Glutamine + H2O + 5-Phospho-alpha-D-ribose 1-diphosphate → L-Glutamate + Diphosphate + 5-Phospho-beta-D-ribosylamine  (cytosol)
   Genes: purF

8. Phosphoribosylglycinamide synthase, EC 6.3.4.13
   ATP + Glycine + 5-Phospho-beta-D-ribosylamine ⇌ ADP + N1-(5-Phospho-D-ribosyl)glycinamide + H+ + Phosphate  (cytosol)
   Genes: purD

9. Phosphoribosylglycinamide formyltransferase, EC 2.1.2.2
   10-Formyltetrahydrofolate + N1-(5-Phospho-D-ribosyl)glycinamide ⇌ N2-Formyl-N1-(5-phospho-D-ribosyl)glycinamide + H+ + 5,6,7,8-Tetrahydrofolate  (cytosol)
   Genes: purN

10. Phosphoribosylformylglycinamidine synthase, EC 6.3.5.3
   ATP + N2-Formyl-N1-(5-phospho-D-ribosyl)glycinamide + L-Glutamine + H2O → ADP + 2-(Formamido)-N1-(5-phospho-D-ribosyl)acetamidine + L-Glutamate + H+ + Phosphate  (cytosol)
   Genes: purL

11. Phosphoribosylaminoimidazole synthase, EC 6.3.3.1
   ATP + 2-(Formamido)-N1-(5-phospho-D-ribosyl)acetamidine → ADP + 5-amino-1-(5-phospho-D-ribosyl)imidazole + 2 H+ + Phosphate  (cytosol)
   Genes: purM

12. Phosphoribosylaminoimidazole carboxylase, EC 6.3.4.18
   5-amino-1-(5-phospho-D-ribosyl)imidazole + ATP + Bicarbonate → 5-phosphoribosyl-5-carboxyaminoimidazole + ADP + H+ + Phosphate  (cytosol)
   Genes: purK

13. Phosphoribosylaminoimidazolecarboxamide formyltransferase, EC 2.1.2.3
   10-Formyltetrahydrofolate + 5-Amino-1-(5-Phospho-D-ribosyl)imidazole-4-carboxamide ⇌ 5-Formamido-1-(5-phospho-D-ribosyl)imidazole-4-carboxamide + 5,6,7,8-Tetrahydrofolate  (cytosol)
   Genes: purH

14. IMP cyclohydrolase, EC 2.1.2.3, 3.5.4.10
   H2O + IMP ⇌ 5-Formamido-1-(5-phospho-D-ribosyl)imidazole-4-carboxamide  (cytosol)
   Genes: purH

15. GAR transformylase-T, EC 2.1.2.-
   ATP + Formate + N1-(5-Phospho-D-ribosyl)glycinamide → ADP + N2-Formyl-N1-(5-phospho-D-ribosyl)glycinamide + H+ + Phosphate  (cytosol)
   Genes: purT

16. Dihydroorotic acid (menaquinone-8)
   (S)-Dihydroorotate + Menaquinone 8 → Menaquinol 8 + Orotate  (cytosol)
   Genes: pyrD

17. Orotidine-5'-phosphate decarboxylase, EC 4.1.1.23
   H+ + Orotidine 5'-phosphate → CO2 + UMP  (cytosol)
   Genes: pyrF

18. Phosphoribosylaminoimidazolesuccinocarboxamide synthase, EC 6.3.2.6
   5-amino-1-(5-phospho-D-ribosyl)imidazole-4-carboxylate + L-Aspartate + ATP → (S)-2-[5-Amino-1-(5-phospho-D-ribosyl)imidazole-4-carboxamido]succinate + ADP + H+ + Phosphate  (cytosol)
   Genes: purC

19. Adenylosuccinate lyase, EC 4.3.2.2
   (S)-2-[5-Amino-1-(5-phospho-D-ribosyl)imidazole-4-carboxamido]succinate ⇌ 5-Amino-1-(5-Phospho-D-ribosyl)imidazole-4-carboxamide + Fumarate  (cytosol)
   Genes: purB

20. Adenylsuccinate lyase, EC 4.3.2.2
   N6-(1,2-Dicarboxyethyl)-AMP ⇌ AMP + Fumarate  (cytosol)
   Genes: purB

21. Fumarate dependent DHORD, EC 1.3.98.1
   (S)-Dihydroorotate + Fumarate → Orotate + Succinate  (cytosol)

22. Phosphoribosylaminoimidazolesuccinocarboxamide synthase, EC 6.3.2.6
   5-amino-1-(5-phospho-D-ribosyl)imidazole-4-carboxylate + L-Aspartate + ATP ⇌ (S)-2-[5-Amino-1-(5-phospho-D-ribosyl)imidazole-4-carboxamido]succinate + ADP + H+ + Phosphate  (cytosol)
   Genes: purC

23. Adenylosuccinate synthase, EC 6.3.4.4
   L-Aspartate + GTP + IMP → N6-(1,2-Dicarboxyethyl)-AMP + GDP + 2 H+ + Phosphate  (cytosol)
   Genes: purA

24. GMP reductase, EC 1.7.1.7
   GMP + 2 H+ + NADPH → IMP + NADP+ + Ammonium  (cytosol)
   Genes: guaC

25. IMP dehydrogenase, EC 1.1.1.205
   H2O + IMP + NAD+ → H+ + NADH + Xanthosine 5'-phosphate  (cytosol)
   Genes: guaB

26. GMP synthase, EC 6.3.5.2
   ATP + L-Glutamine + H2O + Xanthosine 5'-phosphate → AMP + L-Glutamate + GMP + 2 H+ + Diphosphate  (cytosol)
   Genes: guaA

Genes: purH, purK, purE, purB, purA, pyrI, pyrB, pyrG, pyrD, pyrC, purN, purT, purF, guaC, guaA, guaB, pyrF, pyrE, purD, purM, purC, purL